Organism: Xanthomonas campestris pv. campestris (strain B100)

Sub-pathway: L-kynurenine from L-tryptophan
Step 1 of 2: Tryptophan 2,3-dioxygenase, gene kynA (xcc-b100_0466), UniProt B0RMW5, EC 1.13.11.11
  L-tryptophan + O2 = N-formyl-L-kynurenine [RHEA:24536]
  Cofactors: heme
  Evidence for the pathway: by sequence model

Pathway: L-tryptophan degradation via kynurenine pathway (amino-acid degradation) in Xanthomonas campestris pv. campestris (strain B100).
